# mini-ykkC regulon

Organism: Rhodopseudomonas palustris CGA009
Source: RegPrecise 3
Regulator type: RNA regulatory element
Size: 5 genes in 2 operons
Method: comparative genomics reconstruction; positions are relative to the first gene's start codon

Regulated operons:
- ykkc. Element: ATCGAGGACGACCTC... at -132 (score 35.8). Genes: ykkc (RPA2284): Quaternary ammonium compound-resistance protein sugE.
- amt1-amt2-ucaA-ucaB. Element: CCGGCCGGGACGACC... at -73 (score 36). Genes: amt1 (RPA1407): Urea carboxylase-related aminomethyltransferase (EC 2.1.2.10); amt2 (RPA1406): Urea carboxylase-related aminomethyltransferase (EC 2.1.2.10); ucaA (RPA1405): Urea carboxylase (EC 6.3.4.6); ucaB (RPA1404): Allophanate hydrolase (EC 3.5.1.54).

Biological process: Multidrug resistance
Regulator family: RF01068
Regulog: mini-ykkC - Rhizobiales
